Organism: Rattus norvegicus
Source: miRTarBase
Content: experimentally tested microRNA to target interactions; genes are those of the organism named

Repressed targets with strong evidence (4):
- Cyp2e1 (cytochrome P450, family 2, subfamily e, polypeptide 1): Luciferase reporter assay (site aucccuuaaacuau GACUGUU u); PMID 23920219
- Rasa1 (RAS p21 protein activator 1): Immunoblot, Luciferase reporter assay, qRT-PCR (site UAAACAUGACCAUUUGACUGUUC); PMID 22431733
- Foxo3 (forkhead box O3): Immunocytochemistry, Luciferase reporter assay, Western blot (site UCCUAACCCAGCAGAGACUGUUA); PMID 23585551
- Pten (phosphatase and tensin homolog): Immunocytochemistry, Luciferase reporter assay, Western blot (site AUAAUGGGCUUUUGCACUGUUAU); PMID 23585551

microRNA: rno-miR-212-3p
